# Pulmonary Fibrosis - from Asbestos Exposure
Organism: Homo sapiens
Source: DisGeNet, disease

Members (14):
- ARG1, ATF6, CFD, DDIT3, GSTT1, HSPA5, NLRP3, NOS2, PRDX1, PRDX2, SERPINA1, SPP1, TNF, TPM4